Enzyme: beta-farnesene synthase
EC 4.2.3.47
Class: Lyases > Carbon-oxygen lyases > Acting on phosphates
Systematic name: (2E,6E)-farnesyl-diphosphate diphosphate-lyase [(E)-beta-farnesene-forming]
Also called: farnesene synthase; terpene synthase 10; terpene synthase 10-B73; TPS10

## Reaction
  (2E,6E)-farnesyl diphosphate = (E)-beta-farnesene + diphosphate

## Reactions in KEGG
  trans,trans-Farnesyl diphosphate <=> beta-Farnesene + Diphosphate (R08695)

## Substrates
  (2E,6E)-farnesyl diphosphate

## Products
  (E)-beta-farnesene; diphosphate

## Pathways
  Sesquiterpenoid and triterpenoid biosynthesis (map00909)
  Biosynthesis of secondary metabolites (map01110)

## Orthologs
  acyclic sesquiterpene synthase (K15793)
  epi-isozizaene 5-monooxygenase / beta-farnesene synthase (CYP170A, K12645)
  beta-farnesene synthase (CJFS, K22064)
  beta-farnesene/exo-alpha-bergamotene synthase (TPS10, K14174)

## History
  EC 4.2.3.47 created 2010

## References
  Zhao B et al. Crystal structure of albaflavenone monooxygenase containing a moonlighting terpene synthase active site. J Biol Chem 284:36711-9 (2009) PMID:19858213
  Picaud S et al. Expression, purification and characterization of recombinant (E)-beta-farnesene synthase from Artemisia annua. Phytochemistry 66:961-7 (2005) PMID:15896363
  Kollner TG et al. Molecular and biochemical evolution of maize terpene synthase 10, an enzyme of indirect defense. Phytochemistry 70:1139-45 (2009) PMID:19646721
  Schnee C et al. The products of a single maize sesquiterpene synthase form a volatile defense signal that attracts natural enemies of maize herbivores. Proc Natl Acad Sci U S A 103:1129-34 (2006) PMID:16418295
  Maruyama T et al. Molecular cloning, functional expression and characterization of (E)-beta farnesene synthase from Citrus junos. Biol Pharm Bull 24:1171-5 (2001) PMID:11642326
  Crock J et al. Isolation and bacterial expression of a sesquiterpene synthase cDNA clone from peppermint (Mentha x piperita, L.) that produces the aphid alarm pheromone (E)-beta-farnesene. Proc Natl Acad Sci U S A 94:12833-8 (1997) PMID:9371761
  Schnee C et al. The maize gene terpene synthase 1 encodes a sesquiterpene synthase catalyzing the formation of (E)-beta-farnesene, (E)-nerolidol, and (E,E)-farnesol after herbivore damage. Plant Physiol 130:2049-60 (2002) PMID:12481088
  Huber DP et al. Characterization of four terpene synthase cDNAs from methyl jasmonate-induced Douglas-fir, Pseudotsuga menziesii. Phytochemistry 66:1427-39 (2005) PMID:15921711
